Compound: 3-Acetyl-5alpha-androstane-3beta,17beta-diol 3-acetate
KEGG compound C15157

[Properties]
- Formula: C23H36O4
- Exact mass: 376.2614
- Mol weight: 376.53

[Cross-references]
- PubChem: 17396154
- ChEBI: 79675
- J-GLOBAL: J2.793.186C
